A pathway in Bos taurus.

Interactions (the order is not curated; it follows the arrows of the diagram):
1. (MIR29A, MIR29B1, MIR29B2, MIR29C) -| DNMTs
2. (MIR29A, MIR29B1, MIR29B2, MIR29C) -| CDC42 (PMID 19079265)
3. (MIR29A, MIR29B1, MIR29B2, MIR29C) -| PIK3R1
4. (MIR29A, MIR29B1, MIR29B2, MIR29C) -| TTP
5. DNMTs -> CpG hypermethylation
6. CpG hypermethylation -| (bta-mir-148a (MIR148A), bta-mir-148b)
7. CpG hypermethylation -| (bta-mir-34a (MIR34A), bta-mir-34b, bta-mir-34c)
8. (bta-mir-148a (MIR148A), bta-mir-148b) -| DNMTs
9. (bta-mir-34a (MIR34A), bta-mir-34b, bta-mir-34c) -| MYC (PMID 19696787, 19461653)
10. (bta-mir-34a (MIR34A), bta-mir-34b, bta-mir-34c) -| CDK6
11. (bta-mir-34a (MIR34A), bta-mir-34b, bta-mir-34c) -| E2F3
12. MYC -| (bta-let-7a-1 RNA, bta-let-7a-2 RNA, bta-let-7a-3 (MIRLET7A-3), MIRLET7B, bta-let-7c RNA, bta-let-7d (MIRLET7D), bta-let-7e RNA, bta-let-7f-1 RNA, bta-let-7f-2 (MIRLET7F-2), bta-let-7g (MIRLET7G)); (bta-let-7a-1 RNA, bta-let-7a-2 RNA, bta-let-7a-3 (MIRLET7A-3), MIRLET7B, bta-let-7c RNA, bta-let-7d (MIRLET7D), bta-let-7e RNA, bta-let-7f-1 RNA, bta-let-7f-2 (MIRLET7F-2), bta-let-7g (MIRLET7G)) -| MYC
13. (bta-let-7a-1 RNA, bta-let-7a-2 RNA, bta-let-7a-3 (MIRLET7A-3), MIRLET7B, bta-let-7c RNA, bta-let-7d (MIRLET7D), bta-let-7e RNA, bta-let-7f-1 RNA, bta-let-7f-2 (MIRLET7F-2), bta-let-7g (MIRLET7G)) -| Metastasis
14. CDK6 -> Metastasis
15. E2F3 -> Metastasis
16. CDC42 -| TP53
17. TP53 -> (bta-mir-34a (MIR34A), bta-mir-34b, bta-mir-34c)
18. PIK3R1 -| TP53
19. TTP -| Metastasis
20. (bta-mir-101-1 (MIR101-1), bta-mir-101-2) -| E2H2 (PMID 20371350)
21. E2H2 -> CpG hypermethylation
22. E2H2 -> Metastasis

Genes and proteins (25): MIR148A, E2F3, MIR34A, TP53, CDC42, PIK3R1, MIR29A, CDK6, MYC, bta-let-7a-1, bta-mir-148b, MIR101-1, bta-mir-101-2, bta-mir-34b, bta-mir-34c, MIR29C, bta-let-7a-2, MIRLET7A-3, MIRLET7B, bta-let-7c, MIRLET7D, bta-let-7e, bta-let-7f-1, MIRLET7F-2, MIRLET7G

This is the pathway: Metastatic brain tumor
Bos taurus pathway, WikiPathways WP3259
This pathway was inferred from Homo sapiens pathway WP2249 with a 75.0% conversion rate.
Classified as: disease pathway; disease of cellular proliferation

Interaction between microRNAs (miRNAs) and abnormal methylation to control metastasis.
Tumor growth and metastasis formation through down regulation of their oncogenic targets such as MYC ,E2F3 and cyclin-dependent kinase(CDK6).

References:
- Hafner M et al. (2010) Transcriptome-wide identification of RNA-binding protein and microRNA target sites by PAR-CLIP. Cell. PMID 20371350
- Christoffersen NR et al. (2010) p53-independent upregulation of miR-34a during oncogene-induced senescence represses MYC. Cell Death Differ. PMID 19696787
- Hermeking H (2010) The miR-34 family in cancer and apoptosis. Cell Death Differ. PMID 19461653
- Park SY et al. (2009) miR-29 miRNAs activate p53 by targeting p85 alpha and CDC42. Nat Struct Mol Biol. PMID 19079265